Organism: Homo sapiens

Regulation collected from pathway and interaction resources:
- MYC (Myc proto-oncogene protein) inhibits [this gene product] [SPIKE; PMID 17093053]
- ESR1 (Estrogen receptor) regulates transcription of [this gene product] [HTRIdb; PMID 18414489]
- FOXP3 (Forkhead box protein P3) regulates transcription of [this gene product] [HTRIdb; PMID 20554955]

Intercellular roles and location: cell surface, intracellular, plasma membrane, receptor, transmembrane, transporter

Target: SLC16A6
Identifier: O15403
Protein name: Monocarboxylate transporter 7